Pathway figure: Insights from the worm: The C. elegans model for innate immunity
Paper: Insights from the worm: The C. elegans model for innate immunity. Maria A. Ermolaeva, et al. Semin Immunol. ;26(4):303-309. PMC4248339, Figure 2
Automatic matches of the figure's words to Caenorhabditis elegans gene names (unchecked): tir-1, dbl-1, lin-45, nsy-1, sma-6, daf-4, sek-1, mek-2, sma-4, sma-3, sma-2, pmk-1, mpk-1, atf-7

Caption: The central signaling modules of the antimicrobial response of the nematode are conserved MAP kinase mediated signaling cascades. Upon exposure to fungi and intestinal infection the p38 homolog PMK-1 is induced via upstream kinases NSY-1 and SEK-1 and the scaffold protein TIR-1. The receptor that activates TIR-1 is still unknown. The PMK-1 induced nuclear response is to a large extent mediated by the transcription factor ATF-7 leading to expression of putatively secreted innate immune effectors such as C-type lectins, CUB domain containing proteins and antimicrobial peptides. Another MAP kinase homolog - MPK-1/ERK, is activated during infection with Microbacterium nematophilum by upstream kinases LIN-45 and MEK-2. The transcriptional response that is triggered by MPK-1 is similar to the one mediated by PMK-1 however the exact nuclear mediator is not known. Also the TGF-beta related pathway consisting of a secreted ligand DBL-1, two membrane anchored receptors (SMA-6 and DAF-4) and three cytoplasmic signal transducers (SMA-2-4), is implicated in antimicrobial defense based on the need of its functionality for the infection survival and on gene expression profiles of respective loss of function mutants.
